# Phosphatidylinositol N-acetylglucosaminyltransferase subunit GPI19 (GPI19, YDR437W, UniProt Q04082)

Organism: Saccharomyces cerevisiae S288C
EC: 2.4.1.198
Location: Endoplasmic reticulum membrane; Multi-pass membrane protein (Potential)
General function: Involved in phosphatidylinositol N-acetylglucosaminyltr
Specific function: Part of the complex catalyzing the transfer of N- acetylglucosamine from UDP-N-acetylglucosamine to phosphatidylinositol, the first step of GPI biosynthesis. Involved in cell wall biosynthesis

## Pathways
Glycosylphosphatidylinositol(GPI)-anchor biosynthesis (ec00563)

## Metabolites
1-Phosphatidyl-D-myo-inositol; Uridine diphosphate-N-acetylglucosamine; Uridine 5'-diphosphate

## References
PMID 9169867, PMID 14562095, PMID 14562106, PMID 16278447